7-Deoxyloganetin (cpd31350) in ModelSEED biochemistry

formula C11H16O4, charge 0, mass 212.1049; SMILES COC(=O)C1=CO[C@@H](O)[C@H]2[C@@H]1CC[C@@H]2C; InChIKey GGFAHFSRIITJIJ-NONSRLQASA-N

Synonyms: methyl (1S,4aS,7S,7aR)-1-hydroxy-7-methyl-1,4a,5,6,7,7a-hexahydrocyclopenta[c]pyran-4-carboxylate; methyl 7-deoxyloganetate

KEGG C20790; MetaCyc CPD-16439; ChEBI 76849

Formed in:
- S-Adenosyl-L-methionine + 7-deoxyloganetate <=> S-Adenosyl-homocysteine + 7-Deoxyloganetin (rxn48144)
Consumed in:
- NADPH + O2 + H+ + 7-Deoxyloganetin => H2O + NADP + loganetin (rxn42206)
- UDP-glucose + 7-Deoxyloganetin <=> UDP + H+ + Deoxyloganin (rxn42611, EC 2.4.1.324)